losigame
Homo sapiens, Comparative Toxicogenomics Database, MeSH C065427

Interactions in context:
- CYP2A6 protein results in increased metabolism of losigame (PMID 12464242)
